Aminoacrylate (cpd21486) in ModelSEED biochemistry

formula C3H4NO2, charge -1, mass 87.0; SMILES N/C=C\C(=O)[O-]; InChIKey YTLYLLTVENPWFT-UPHRSURJSA-M

Synonyms: (2Z)-3-aminoprop-2-enoate; (Z)-3-aminoacrylate; (Z)-3-Aminoacrylate; 3-aminoacrylate

KEGG C20253; MetaCyc CPD0-2339; ChEBI 59894

Formed in:
- H2O + Ureidoacrylate => H+ + Carbamate + Aminoacrylate (rxn16826, EC 3.5.1.110)
- (Z)-3-Peroxyaminoacrylate => Aminoacrylate (rxn16828)
- NH3 + 3-Oxopropanoate => H2O + H+ + Aminoacrylate (rxn16829, EC 3.5.1.-)
- (Z)-3-Peroxyaminoacrylate + Donor-H2 <=> H2O + H+ + Aminoacrylate + Acceptor (rxn26398)
- H+ + (Z)-3-Peroxyaminoacrylate + Donor-H2 <=> H2O + Aminoacrylate + Sulfur-Acceptors (rxn50356)
- H2O + H+ + Ureidoacrylate => CO2 + NH3 + Aminoacrylate (rxn51572)